Type: synthetic organic

Targets:
GPR18 [GPR18] (agonist; pEC50 6.1; human; PMID 21595653)
GPR55 [GPR55] (agonist; pEC50 5.5-5.7; human; PMID 17876302)
GPR55 [GPR55] (agonist; pEC50 8.6; human; PMID 17704827)

Ligand: abnormal cannabidiol